MNXR100251: L-serine/L-glutamine Na-dependent exchange (Gln-L in)

Reaction: Na(+) (MNXM27) [side 1] + L-glutamine (MNXM37) [side 1] + L-serine (MNXM737787) [side 2] = Na(+) (MNXM27) [side 2] + L-glutamine (MNXM37) [side 2] + L-serine (MNXM737787) [side 1]
Mass and charge balanced. Transport between compartments.
Compounds:
- Na(+) (MNXM27; chebi:29101), Na, charge 1, SMILES [Na+]
- L-glutamine (MNXM37; chebi:58359), C5H10N2O3, charge 0, SMILES NC(=O)CC[C@H]([NH3+])C(=O)[O-]
- L-serine (MNXM737787; chebi:33384), C3H7NO3, charge 0, SMILES [NH3+][C@@H](CO)C(=O)[O-]

The same reaction in each source database:
- BiGG GLNSERNaEx (L-serine/L-glutamine Na-dependent exchange (Gln-L in)): L-Glutamine [cytosol] + Sodium [cytosol] + L-Serine [extracellular] = L-Serine [cytosol] + L-Glutamine [extracellular] + Sodium [extracellular]
- Rhea 70855: L-serine(in) + L-glutamine(out) + Na(+)(out) = L-serine(out) + L-glutamine(in) + Na(+)(in)
- VMH GLNSERNaEx: Sodium [extracellular] + L-glutamine [extracellular] + L-serine [cytosol] => Sodium [cytosol] + L-glutamine [cytosol] + L-serine [extracellular]
